Organism: Homo sapiens

Regulation collected from pathway and interaction resources:
1. CHM (Rab proteins geranylgeranyltransferase component A 1) inhibits [this gene product] [HINT, IntAct, SIGNOR; PMID 21905166, 33961781, 35271311, 18532927]
2. BMPR2 (Bone morphogenetic protein receptor type-2) acts on [this gene product] [HPRD, PhosphoPoint; PMID 15188402]
3. TP53 (Cellular tumor antigen p53) activates [this gene product] [SPIKE; PMID 18431400]
4. TP53 (Cellular tumor antigen p53) regulates transcription of [this gene product] [DoRothEA-reviews, PAZAR, DoRothEA confidence A; PMID 18431400]
5. Binding partners, no direction known: RABGGTB [HINT, HuRI, IntAct; PMID 33961781, 35271311, 32296183]

Intercellular roles and location: intracellular

Target: RABGGTA
Identifier: Q92696
Protein name: Geranylgeranyl transferase type-2 subunit alpha